Reaction: CMP + D-glucopyranose 1-phosphate + 2 H(+) = CDP-alpha-D-glucose + H2O
Mass and charge balanced.

The same reaction in each source database:
- SABIO-RK: H2O + CDPglucose = CMP + D-Glucose 1-phosphate

Names: nucleotide diphosphatase
EC numbers: 3.6.1.9 (nucleotide diphosphatase)
Source identifiers: SABIO-RK 11286
MetaNetX MNXR130383
